Reaction: D-galactose (MNXM1108176) + Monogalactosyldiacylglycerol (1-(9Z,12Z,15Z)-octadecatrienoyl,2-hexadecanoyl, 18:3(9Z,12Z,15Z)/16:0) (MNXM146595) = Digalactosyldiacylglycerol (1-(9Z,12Z,15Z)-octadecatrienoyl,2-hexadecanoyl, 18:3(9Z,12Z,15Z)/16:0) (MNXM146558) + H2O (WATER)
Not balanced or not checked.
Compounds:
- D-galactose (MNXM1108176; chebi:4139), C6H12O6, charge 0, SMILES OC[C@H]1OC(O)[C@H](O)[C@@H](O)[C@H]1O
- Monogalactosyldiacylglycerol (1-(9Z,12Z,15Z)-octadecatrienoyl,2-hexadecanoyl, 18:3(9Z,12Z,15Z)/16:0) (MNXM146595; biggM:mgdg1839Z12Z15Z160)
- Digalactosyldiacylglycerol (1-(9Z,12Z,15Z)-octadecatrienoyl,2-hexadecanoyl, 18:3(9Z,12Z,15Z)/16:0) (MNXM146558; biggM:dgdg1839Z12Z15Z160)
- H2O (WATER; mnx:WATER), H2O, charge 0, SMILES [H]O[H]

The same reaction in each source database:
- ModelSEED: H2O + Digalactosyldiacylglycerol (1-(9Z,12Z,15Z)-octadecatrienoyl,2-hexadecanoyl, 18:3(9Z,12Z,15Z)/16:0) = Galactose + Monogalactosyldiacylglycerol (1-(9Z,12Z,15Z)-octadecatrienoyl,2-hexadecanoyl, 18:3(9Z,12Z,15Z)/16:0)

Names: digalactosyl-diacylglycerol galactohydrolase (18:3(9Z,12Z,15Z)/16:0); R_DGDGGH1839Z12Z15Z160

Source identifiers: ModelSEED rxn34909
MetaNetX MNXR180763
